Text mining of the figure suggests these Homo sapiens genes: HT, GALE, GPT, AGPS

Caption: Sucrose and starch pathway at the phosphorylation levels in rice endosperm under high-temperature stress. Orange and gray shadings represent phosphorylated and non-phosphorylated proteins, respectively. The number of phosphosites is shown at the top right of rounded boxes. Sucrose hydrolysis: SUS, sucrose synthase; INV, invertase; SPP, sucrose-phosphate phosphatase; SPS, sucrose-phosphate synthase; FK, fructokinase; HK, hexokinase; PGI, glucose-6-phosphate isomerase; PGM, phosphoglucomutase; UGPase, UDP-glucose pyrophosphorylase. Starch synthesis: AGPase, ADP-glucose pyrophosphorylase; GBSSI, granule-bound starch synthase I; PTST, protein targeting to starch; SSI, SSIIa, SSIIIa, and SSIV, starch synthase I, IIa, IIIa, and IV, respectively; BEI, BEIIa, and BEIIb, starch branching enzyme I, IIa, and IIb, respectively; ISA1, ISA2, isoamylase isoform 1 and 2, respectively; PUL, pullulanase; Pho1, plastidial phosphorylase. Starch hydrolysis: AMY, α-amylase; BAM, β-amylase; LSF, like sex four; SEX4, starch excess 4; ISA3, isoamylase isoform 3; GWD, glucan water dikinase; PWD, phosphoglucan water dikinase; DPE1, disproportionating enzyme 1. Protein transport: SUT1, sucrose transporter; BT1, small-solute transporter; GPT, phosphometabolite transporter; MEX1, maltose transporter; GLT, glucose transporter.
Paper: Comparative Phosphoproteomic Analysis Reveals the Response of Starch Metabolism to High-Temperature Stress in Rice Endosperm. Yuehan Pang, et al. Int J Mol Sci. 2021 Oct;22(19):10546. PMC8508931, F5
Pathway figure: Comparative Phosphoproteomic Analysis Reveals the Response of Starch Metabolism to High-Temperature Stress in Rice Endosperm
